# NR1H3-PPARG complex

Organism: Homo sapiens
Source: CORUM
Cell line: in vitro
Purification: surface plasmon resonance
Reference: PMID 15722453

LXRs are nuclear receptors that regulate the metabolisms of several important lipids, including cholesterol and bile acids. PPARgamma is a ligand-dependent transcription factor influencing the adipocyte differentiation and glucose homeostasis.

Subunits (2):
- NR1H3 (nuclear receptor subfamily 1 group H member 3): Oxysterols receptor LXR-alpha
- PPARG (peroxisome proliferator activated receptor gamma): Peroxisome proliferator-activated receptor gamma

Synonyms: LXRalpha-NR1C3 complex
Functions: nucleus; regulation of DNA-templated transcription; cellular response to hormone stimulus
Drugs: Using surface plasmon resonance technology it was shown that Troglitazone reinforces the PPARG/LXRA heterodimerization, but slightly inhibits the formation of the PPARG/LXRB complex (PMID: 15722453).
